Pathway figure: An Insight into the microRNAs Associated with Arteriovenous and Cavernous Malformations of the Brain
Paper: An Insight into the microRNAs Associated with Arteriovenous and Cavernous Malformations of the Brain. Ioan Alexandru Florian, et al. Cells. 2021 Jun;10(6):1373. PMC8227573, F1
Text mining of the figure suggests these Homo sapiens genes: SPRED1, PTEN, TIMP3, TIMP1
Text mining of the figure suggests these Mus musculus genes: Spred1, Tsp1, Pten, Timp3, Timp1, Pik3r2, Ang2

Caption: VEGF signaling pathway in vasculogenesis and angiogenesis. Abbreviations (in alphabetical order): AKT, Protein kinase B; EC, endothelial cell; ECM, endothelial cell membrane; eNOS, nitric oxide synthase; ERK, extracellular signal-regulated kinases; FGF, fibroblast growth factor; MMPs, metalloproteinases; MAPK, mitogen-activated protein kinase; miR, microRNA; PDGF, platelet-derived growth factor; PI3K, Phosphoinositide 3-kinases; PIK3R2, phosphoinositide-3-Kinase Regulatory Subunit 2; PTEN, Phosphatase and tensin homolog; SPRED1, Sprouty Related EVH1 Domain Containing 1; TIMP1/3, tissue inhibitor of metalloproteinases 1/3; VEGF, vascular endothelial growth factor; VEGFR, vascular endothelial growth factor receptor.
